A KEGG ortholog group

[Pathways]
- Peroxisome (map04146)

Name of this ortholog: peroxisomal membrane protein 2
KEGG ortholog K13347
Symbol: PXMP2, PMP22

[Genes in model organisms]
- Homo sapiens (human): PXMP2
- Mus musculus (house mouse): Pxmp2
- Drosophila melanogaster (fruit fly): CG7970
- Arabidopsis thaliana (thale cress): PMP22, AT4G14305
- Rattus norvegicus (rat): Pxmp2
- Danio rerio (zebrafish): pxmp2
- Oryza sativa japonica (Japanese rice): 107276049, 4328779, 4346360, 4349678

[References]
- Luers GH et al. Genomic organization, chromosomal localization and tissue specific expression of the murine Pxmp2 gene encoding the 22 kDa peroxisomal membrane protein (Pmp22). Gene 272:45-50 (2001) doi:10.1016/S0378-1119(01)00531-5
